Curated chemical-gene interactions, Comparative Toxicogenomics Database
Organism: Rattus norvegicus

Effects on cell and tissue processes:
- the compound promotes the reaction [gamma-Aminobutyric Acid results in increased positive regulation of GABA-A receptor activity], in Oocytes (PMID 10361687)

Compound: beta-thujaplicin (MeSH C009479)
